C1y-C1y:*-*:C1x+N1y+O1a-C1x+N1y+O1a
KEGG reaction class RC03105 (atom-type changes at the reaction centre, the different atoms and the matched atoms)

Substrate-product pairs:
- (6S)-6beta-Hydroxy-1,4,5,6-tetrahydronicotinamide-adenine dinucleotide / (6R)-6beta-Hydroxy-1,4,5,6-tetrahydronicotinamide-adenine dinucleotide
- (6S)-6beta-Hydroxy-1,4,5,6-tetrahydronicotinamide-adenine dinucleotide phosphate / (6R)-6beta-Hydroxy-1,4,5,6-tetrahydronicotinamide-adenine dinucleotide phosphate

Reactions:
- (6R)-6beta-Hydroxy-1,4,5,6-tetrahydronicotinamide-adenine dinucleotide <=> (6S)-6beta-Hydroxy-1,4,5,6-tetrahydronicotinamide-adenine dinucleotide (R10280)
- (6R)-6beta-Hydroxy-1,4,5,6-tetrahydronicotinamide-adenine dinucleotide phosphate <=> (6S)-6beta-Hydroxy-1,4,5,6-tetrahydronicotinamide-adenine dinucleotide phosphate (R10281)
